Curated chemical-gene interactions, Comparative Toxicogenomics Database
Organism: organism not stated

Interactions in context:
- TXN protein inhibits the reaction [1-Methyl-4-phenylpyridinium results in increased abundance of the compound] (PMID 16099847)

Compound: Malondialdehyde (MeSH D008315)
